Automatic matches of the figure's words to Homo sapiens gene names (unchecked): PELI1, PELI2, PELI3, SHARPIN, OTULIN, CYLD, LBP, RELA, RELB, 108348016, CD14, TLR4, BCL3, MAL, IRAK3, TOLLIP, MYD88, IRAK4, IRAK1, IRAK2, TRAF6, RIPK1, TRAF1, FADD, TBK1, TRAF3, CASP8, TANK, ECSIT, TAB3, TAB2, TAB1, ELK4, ELK1, FOS, ELF4, IRF5, IRF7, JUN, IRF3, IRF9, STAT2, STAT1, STAT3
Automatic matches of the figure's words to Mus musculus gene names (unchecked): Peli1, Peli2, Peli3, Sharpin, Otulin, Cyld, Lbp, Rela, Relb, Cd14, Tlr4, Bcl3, Mal, Irak3, Tollip, Myd88, Irak4, Irak1, Irak2, Traf6, Ripk1, Traf1, Fadd, Tbk1, Traf3, Casp8, Tank, Ecsit, Tab3, Tab2, Tab1, Elk4, Elk1, Fos, Elf4, Irf5, Irf7, Jun, Irf3, Fosl1, Fosl2, Junb, Jund, Irf9, Stat2, Stat1, Stat3, nt, nd

Caption: Quantitation of core TLR4 pathway proteins within mouse BMDMs. LC-PRM assays were performed to quantitate proteins of the core TLR4 pathway. Some proteins were targeted but were not detected (white nodes), possibly because their abundance was below the limit of detection of the LC-MS. Selected clusters of nodes are indicated by encircled numbers: 1. TLR4 receptors, 2. myddosome signaling complex, 3. triffosome signaling complex, 4. programmed cell death, 5. K63 and M1 polyubiquitination, 6. negative regulators, 7. NFκB pathway, 8. MAP kinase signaling, 9. transcription factors. This signaling network is described in detail in our earlier article. n.d., not detected. n.t., not targeted.
Paper: Absolute protein quantitation of the mouse macrophage Toll-like receptor and chemotaxis pathways. Nathan P. Manes, et al. Sci Data. 2022;9:491. PMC9374760, F1
Pathway figure: Absolute protein quantitation of the mouse macrophage Toll-like receptor and chemotaxis pathways
